Caption: Diagram of the PI3K/AKT signalling pathway. Blue nodes indicate all nodes in the PI3K/AKT signalling pathway, and red nodes are the sites where CKI active ingredients act on the PI3K/AKT signalling pathway
Paper: Compound Kushen injection inhibits EMT of gastric cancer cells via the PI3K/AKT pathway. Luo Li, et al. World J Surg Oncol. 2022;20:161. PMC9121642, F6
Pathway figure: Compound Kushen injection inhibits EMT of gastric cancer cells via the PI3K/AKT pathway
